MNXR100502: H4 phosphoethanolaminyl transferase, endoplasmic reticulum

Reaction: Diglyceride + Phosphoethanolaminyl-trimannosyl-glucosaminyl-acylphosphatidylinositol (H6') = Phosphatidylethanolamine + Trimannosyl-glucosaminyl-acylphosphatidylinositol (H4)
Not balanced or not checked.
Compounds:
- Diglyceride (MNXM162267; biggM:dag_cho)
- Phosphoethanolaminyl-trimannosyl-glucosaminyl-acylphosphatidylinositol (H6') (MNXM163885; biggM:em3gacpail_cho)
- Phosphatidylethanolamine (MNXM162287; biggM:pe_cho), C7H12NO8P*2, charge 0, SMILES [*]C(=O)OCC(COP(=O)(O)OCCN)OC([*])=O
- Trimannosyl-glucosaminyl-acylphosphatidylinositol (H4) (MNXM163909; biggM:m3gacpail_cho)

The same reaction in each source database:
- BiGG H4ET3er_cho (H4 phosphoethanolaminyl transferase, endoplasmic reticulum): Diglyceride + Phosphoethanolaminyl-trimannosyl-glucosaminyl-acylphosphatidylinositol (H6') = Trimannosyl-glucosaminyl-acylphosphatidylinositol (H4) + Phosphatidylethanolamine
